Organism: Homo sapiens
Source: CollecTRI2
Regulator class: DNA-binding transcription factor
Content: signed links from curated resources and from text mining of abstracts (ExTRI2); counts in brackets are statements of an increase or a decrease

Activated targets (2):
- ATXN2 (ataxin 2): ExTRI2, TRRUST (4 up, 0 down); PMID 20926453
- VHL (von Hippel-Lindau tumor suppressor): ExTRI2 (3 up, 0 down); PMID 25749518

Repressed targets (11):
- TRIM28 (tripartite motif containing 28): ExTRI2, TRRUST, NTNU Curated (0 up, 4 down); PMID 22975076, 23991171
- GOT2 (glutamic-oxaloacetic transaminase 2): ExTRI2 (0 up, 2 down); PMID 30714292
- PFKP (phosphofructokinase, platelet): ExTRI2 (0 up, 4 down); PMID 32470015
- HMGA2 (high mobility group AT-hook 2): ExTRI2, TRRUST (1 up, 7 down); PMID 20007691, 30137214, 31410930
- NCOA4 (nuclear receptor coactivator 4): ExTRI2; PMID 38049396
- GADD45A (growth arrest and DNA damage inducible alpha): ExTRI2, GEREDB (1 up, 11 down); PMID 14517299, 29653063, 24829459, 20713352, 11090615, 17764113, 23151675, 15772983 and 1 more
- FGF2 (fibroblast growth factor 2): ExTRI2 (0 up, 2 down); PMID 24829459
- VEGFA (vascular endothelial growth factor A): ExTRI2; PMID 25749518
- GPX4 (glutathione peroxidase 4): ExTRI2; PMID 36356714
- BRCA1 (BRCA1 DNA repair associated): ExTRI2; PMID 11090615
- ANGPT1 (angiopoietin 1): NTNU Curated; PMID 16843262

Targets with no sign in the literature, given a negative sign by the database's default rules (4):
- CDKN1A (cyclin dependent kinase inhibitor 1A): ExTRI2, NTNU Curated; PMID 17079232
- ESR1 (estrogen receptor 1): ExTRI2; PMID 21976967
- MMP9 (matrix metallopeptidase 9): ExTRI2, GEREDB; PMID 19996286
- RBBP8 (RB binding protein 8, endonuclease): TRRUST; PMID 20713352

Regulator: ZNF350 (zinc finger protein 350)
